Cholesterol
Bos taurus, Comparative Toxicogenomics Database, MeSH D002784

Interactions in context:
- Cholesterol inhibits the reaction [Methoxychlor results in decreased activity of CYP11A1 protein] (PMID 8431464)
